A mathematical model (Mus musculus)

Compartments: cell (size 1) GO:0005623; nucleus (size 1) GO:0005634; membrane (size 1) GO:0016020; ecm (size 1) GO:0065010

Species
- AcanmRNA [cell]: initial 0; UniProt P16112 ACAN
- ADAMTS5 [cell]: initial 0; UniProt Q9UNA0 ADAMTS5
- AGEprod [cell]: initial 0
- Alk1 [cell]: initial 500; UniProt P37023 ACVRL1
- Alk1_Alk5 [cell]: initial 0; UniProt P37023 ACVRL1; UniProt P36897 TGFBR1
- Alk5 [cell]: initial 500; UniProt P36897 TGFBR1
- Alk5_dimer [cell]: initial 0; UniProt P36897 TGFBR1
- Bax [cell]: initial 0; UniProt Q07812 BAX
- Bax_Bcl2 [cell]: initial 90; UniProt Q07812 BAX; UniProt P10415 BCL2
- Bax_Bcl2_Beclin [cell]: initial 10; UniProt Q07812 BAX; UniProt P10415 BCL2; UniProt Q14457 BECN1
- Bax_Bcl2_Beclin_I [cell]: initial 0; UniProt Q07812 BAX; UniProt P10415 BCL2; UniProt Q14457 BECN1
- Bcl2 [cell]: initial 30; UniProt P10415 BCL2
- Bcl2_Beclin [cell]: initial 25; UniProt P10415 BCL2; UniProt Q14457 BECN1
- Bcl2_Beclin_I [cell]: initial 0; UniProt P10415 BCL2; UniProt Q14457 BECN1
- Beclin [cell]: initial 75; UniProt Q14457 BECN1
- Beclin_I [cell]: initial 0; UniProt Q14457 BECN1
- Caspase_A [cell]: initial 0; UniProt P42574 CASP3
- Caspase_I [cell]: initial 100; UniProt P42574 CASP3
- Col2mRNA [cell]: initial 0; UniProt P02458 COL2A1
- DamP [cell]: initial 0
- IkB [cell]: initial 0; UniProt P25963 NFKBIA
- IkB_NFkB [cell]: initial 100; UniProt P25963 NFKBIA; UniProt Q04206 RELA
- IL1 [cell]: initial 0; UniProt P01583 IL1A
- Lys_A [cell]: initial 40; GO:0005764
- Lys_I [cell]: initial 360; GO:0005764
- MMP13 [cell]: initial 0; UniProt P45452 MMP13
- MMP2 [cell]: initial 0; UniProt P08253 MMP2
- NatP [cell]: initial 1500; fixed
- NFkB [cell]: initial 0; UniProt Q04206 RELA
- NFkB_P [cell]: initial 0; PR:000037070; UniProt Q04206 RELA
- p38 [cell]: initial 100; UniProt Q16539 MAPK14
- p38_P [cell]: initial 0; PR:000037070; UniProt Q16539 MAPK14
- proMMP13 [cell]: initial 0; UniProt P45452 MMP13
- proMMP2 [cell]: initial 0; UniProt P08253 MMP2
- RAGE [cell]: initial 0; UniProt Q15109 AGER
- ROS [cell]: initial 2; CHEBI:26523
- Runx2_A [cell]: initial 0; UniProt Q13950 RUNX2
- Runx2_I [cell]: initial 100; UniProt Q13950 RUNX2
- Smad1 [cell]: initial 600; UniProt Q15797 SMAD1
- Smad1_P [cell]: initial 0; PR:000037070; UniProt Q15797 SMAD1
- Smad1_P_Smad4 [cell]: initial 0; PR:000037070; UniProt Q15797 SMAD1; UniProt Q13485 SMAD4
- Smad2 [cell]: initial 600; UniProt Q15796 SMAD2
- Smad2_P [cell]: initial 0; PR:000037070; UniProt Q15796 SMAD2
- Smad2_P_Smad4 [cell]: initial 0; PR:000037070; UniProt Q15796 SMAD2; UniProt Q13485 SMAD4
- Smad4 [cell]: initial 600; UniProt Q13485 SMAD4
- Smad7 [cell]: initial 0; UniProt O15105 SMAD7
- SOD [cell]: initial 2; UniProt P00441 SOD1
- Sox9 [cell]: initial 100; UniProt P48436 SOX9
- Sox9_A [cell]: initial 0; UniProt P48436 SOX9
- Sox9mRNA [cell]: initial 10; UniProt P48436 SOX9
- Tgfb_A [cell]: initial 0; UniProt P01137 TGFB1
- Tgfb_Alk1_Alk5 [cell]: initial 0; UniProt P01137 TGFB1; UniProt P37023 ACVRL1; UniProt P36897 TGFBR1; UniProt O15105 SMAD7
- Tgfb_Alk1_Alk5_Smad7 [cell]: initial 0; UniProt P01137 TGFB1; UniProt P37023 ACVRL1; UniProt P36897 TGFBR1; UniProt O15105 SMAD7
- Tgfb_Alk5_dimer [cell]: initial 0; UniProt P01137 TGFB1; UniProt P36897 TGFBR1
- Tgfb_Alk5_dimer_Smad7 [cell]: initial 0; UniProt P01137 TGFB1; UniProt P36897 TGFBR1; UniProt O15105 SMAD7
- AggFrag [ecm]: initial 0; UniProt P16112 ACAN
- Aggrecan [ecm]: initial 0; UniProt P16112 ACAN
- Aggrecan_Collagen2 [ecm]: initial 1000; UniProt P16112 ACAN; UniProt P02458 COL2A1
- ColFrag [ecm]: initial 0; UniProt P02458 COL2A1
- Collagen2 [ecm]: initial 0; UniProt P02458 COL2A1
- Integrin [ecm]: initial 0; GO:0008305
- Tgfb_I [ecm]: initial 200; UniProt P01137 TGFB1
- Sink [cell]: initial 0; fixed
- Source [cell]: initial 1; fixed
- IntegrinCount [ecm]: initial 0; GO:0008305

Reactions
1. CaspaseActivation: Caspase_I [cell] + Bax [cell] => Caspase_A [cell] + Bax [cell]
   modifiers: Caspase_I [cell], Bax [cell]
   rate = kactCasp * Caspase_I * Bax
2. CaspaseActivationByBeclin_I: Caspase_I [cell] + Beclin_I [cell] => Caspase_A [cell] + Beclin_I [cell]
   modifiers: Caspase_I [cell], Beclin_I [cell]
   rate = kactCaspBecI * Caspase_I * Beclin_I
3. CaspaseActivationBy_p38: Caspase_I [cell] + p38_P [cell] => Caspase_A [cell] + p38_P [cell]
   modifiers: Caspase_I [cell], p38_P [cell]
   rate = kactCaspp38 * Caspase_I * p38_P
4. CaspaseInactivation1: Caspase_A [cell] => Caspase_I [cell]
   modifier: Caspase_A [cell]
   rate = kinactCasp * Caspase_A
5. InhibitCaspase2: Caspase_A [cell] + Bcl2_Beclin [cell] => Caspase_I [cell] + Bcl2_Beclin [cell]
   modifiers: Caspase_A [cell], Bcl2_Beclin [cell]
   rate = kinactCaspBcl2 * Caspase_A * Bcl2_Beclin
6. InhibitCaspase3: Caspase_A [cell] + Bcl2 [cell] => Caspase_I [cell] + Bcl2 [cell]
   modifiers: Caspase_A [cell], Bcl2 [cell]
   rate = kinactCaspBcl2 * Caspase_A * Bcl2
7. ActivateLysosome: Lys_I [cell] + Beclin [cell] => Lys_A [cell] + Beclin [cell]
   modifiers: Lys_I [cell], Beclin [cell]
   rate = kactLys * Lys_I * Beclin
8. InhibitLysosome: Lys_A [cell] => Lys_I [cell]
   modifier: Lys_A [cell]
   rate = kinhibLys * Lys_A
9. Bcl2Synthesis: Source [cell] => Bcl2 [cell]
   modifier: Source [cell]
   rate = ksynBcl2 * Source
10. Bcl2Degradation: Bcl2 [cell] => Sink [cell]
   modifier: Bcl2 [cell]
   rate = kdegBcl2 * Bcl2
11. Bcl2DegradationStressInduced: Bcl2 [cell] + ROS [cell] => Sink [cell] + ROS [cell]
   modifiers: Bcl2 [cell], ROS [cell]
   rate = kdegBcl2ROS * Bcl2 * ROS
12. Bcl2DegradationCaspaseInduced: Bcl2 [cell] + Caspase_A [cell] => Sink [cell] + Caspase_A [cell]
   modifiers: Bcl2 [cell], Caspase_A [cell]
   rate = kdegBcl2Casp * Bcl2 * Caspase_A
13. Bax_Bcl2Binding: Bax [cell] + Bcl2 [cell] => Bax_Bcl2 [cell]
   modifiers: Bax [cell], Bcl2 [cell]
   rate = kbinBaxBcl2 * Bax * Bcl2
14. Bax_Bcl2Release: Bax_Bcl2 [cell] => Bax [cell] + Bcl2 [cell]
   modifier: Bax_Bcl2 [cell]
   rate = krelBaxBcl2 * Bax_Bcl2
15. Bcl2_BeclinBinding: Bcl2 [cell] + Beclin [cell] => Bcl2_Beclin [cell]
   modifiers: Bcl2 [cell], Beclin [cell]
   rate = kbinBcl2Beclin * Bcl2 * Beclin
16. Bcl2_BeclinRelease: Bcl2_Beclin [cell] => Bcl2 [cell] + Beclin [cell]
   modifier: Bcl2_Beclin [cell]
   rate = krelBcl2Beclin * Bcl2_Beclin
17. Bcl2_Beclin_I_Binding: Bcl2 [cell] + Beclin_I [cell] => Bcl2_Beclin_I [cell]
   modifiers: Bcl2 [cell], Beclin_I [cell]
   rate = kbinBcl2Beclin * Bcl2 * Beclin_I
18. Bcl2_Beclin_I_Release: Bcl2_Beclin_I [cell] => Bcl2 [cell] + Beclin_I [cell]
   modifier: Bcl2_Beclin_I [cell]
   rate = krelBcl2Beclin * Bcl2_Beclin_I
19. BeclinInactivation: Beclin [cell] => Beclin_I [cell]
   modifier: Beclin [cell]
   rate = kinactBec * Beclin
20. BeclinInactivationByCaspase: Beclin [cell] + Caspase_A [cell] => Beclin_I [cell] + Caspase_A [cell]
   modifiers: Beclin [cell], Caspase_A [cell]
   rate = kinactBecCasp * Beclin * Caspase_A
21. BeclinBindingToBax_Bcl2: Beclin [cell] + Bax_Bcl2 [cell] => Bax_Bcl2_Beclin [cell]
   modifiers: Beclin [cell], Bax_Bcl2 [cell]
   rate = kbinBecToBaxBcl2 * Beclin * Bax_Bcl2
22. BeclinIBindingToBax_Bcl2: Beclin_I [cell] + Bax_Bcl2 [cell] => Bax_Bcl2_Beclin_I [cell]
   modifiers: Beclin_I [cell], Bax_Bcl2 [cell]
   rate = kbinBecToBaxBcl2 * Beclin_I * Bax_Bcl2
23. BaxBindingToBcl2_Beclin: Bax [cell] + Bcl2_Beclin [cell] => Bax_Bcl2_Beclin [cell]
   modifiers: Bax [cell], Bcl2_Beclin [cell]
   rate = kbinBaxToBcl2Bec * Bax * Bcl2_Beclin
24. BaxBindingToBcl2_BeclinI: Bax [cell] + Bcl2_Beclin_I [cell] => Bax_Bcl2_Beclin_I [cell]
   modifiers: Bax [cell], Bcl2_Beclin_I [cell]
   rate = kbinBaxToBcl2Bec * Bax * Bcl2_Beclin_I
25. BaxDissociation_Bax_Bcl2_Beclin: Bax_Bcl2_Beclin [cell] => Bax [cell] + Bcl2_Beclin [cell]
   modifier: Bax_Bcl2_Beclin [cell]
   rate = krelBaxBcl2Bec * Bax_Bcl2_Beclin
26. BaxDissociation_Bax_Bcl2_Beclin_I: Bax_Bcl2_Beclin_I [cell] => Bax [cell] + Bcl2_Beclin_I [cell]
   modifier: Bax_Bcl2_Beclin_I [cell]
   rate = krelBaxBcl2Bec * Bax_Bcl2_Beclin_I
27. BeclinDissociation_Bax_Bcl2_Beclin: Bax_Bcl2_Beclin [cell] => Beclin [cell] + Bax_Bcl2 [cell]
   modifier: Bax_Bcl2_Beclin [cell]
   rate = krelBecBaxBcl2 * Bax_Bcl2_Beclin
28. Beclin_I_Dissociation_Bax_Bcl2_Beclin: Bax_Bcl2_Beclin_I [cell] => Beclin_I [cell] + Bax_Bcl2 [cell]
   modifier: Bax_Bcl2_Beclin_I [cell]
   rate = krelBecBaxBcl2 * Bax_Bcl2_Beclin_I
29. ROS_generation: Source [cell] => ROS [cell]
   modifier: Source [cell]
   rate = kgenROS * Source
30. ROS_removal: ROS [cell] => Sink [cell]
   modifier: ROS [cell]
   rate = kremROS * ROS
31. Protein_Damage_by_ROS: NatP [cell] + ROS [cell] => DamP [cell] + ROS [cell]
   modifiers: NatP [cell], ROS [cell]
   rate = kdamNatP * NatP * ROS / (10 + ROS)
32. Removal_DamP_by_Autophagy: DamP [cell] + Lys_A [cell] => Lys_A [cell]
   modifiers: DamP [cell], Lys_A [cell]
   rate = kdegDamP * DamP * Lys_A
33. Production_of_AGEproducts: Source [cell] => AGEprod [cell]
   modifier: Source [cell]
   rate = kprodAGE * Source
34. RAGE_activation: AGEprod [cell] => AGEprod [cell] + RAGE [cell]
   modifier: AGEprod [cell]
   rate = kactRAGE * AGEprod
35. ROS_production_by_RAGE: RAGE [cell] => RAGE [cell] + ROS [cell]
   modifier: RAGE [cell]
   rate = kgenROSbyRAGE * RAGE
36. IkB_degradation_via_ROS: ROS [cell] + IkB_NFkB [cell] => ROS [cell] + NFkB [cell]
   modifiers: ROS [cell], IkB_NFkB [cell]
   rate = kdegIkB * ROS * IkB_NFkB
37. IkB_degradation_via_IL1: IL1 [cell] + IkB_NFkB [cell] => IL1 [cell] + NFkB [cell]
   modifiers: IL1 [cell], IkB_NFkB [cell]
   rate = kdegIkB * IL1 * IkB_NFkB
38. NFkB_inactivation: NFkB [cell] + IkB [cell] => IkB_NFkB [cell]
   modifiers: NFkB [cell], IkB [cell]
   rate = kinactNFkB * NFkB * IkB
39. RAGE_inactivation: RAGE [cell] => Sink [cell]
   modifier: RAGE [cell]
   rate = kinactRAGE * RAGE
40. RAGE_upregulation_byNFkB: NFkB_P [cell] => NFkB_P [cell] + RAGE [cell]
   modifier: NFkB_P [cell]
   rate = ksynRAGE * NFkB_P
41. IL1_production: NFkB_P [cell] => NFkB_P [cell] + IL1 [cell]
   modifier: NFkB_P [cell]
   rate = ksynIL1 * NFkB_P
42. IL1_degradation: IL1 [cell] => Sink [cell]
   modifier: IL1 [cell]
   rate = kdegIL1 * IL1
43. IkB_production: NFkB_P [cell] => NFkB_P [cell] + IkB [cell]
   modifier: NFkB_P [cell]
   rate = ksynIkB * NFkB_P
44. MMP13_production: IL1 [cell] => IL1 [cell] + proMMP13 [cell]
   modifier: IL1 [cell]
   rate = ksynMMP13 * IL1
45. MMP13_removal: MMP13 [cell] => Sink [cell]
   modifier: MMP13 [cell]
   rate = kdegMMP13 * MMP13
46. MMP2_production: IL1 [cell] => IL1 [cell] + proMMP2 [cell]
   modifier: IL1 [cell]
   rate = ksynMMP2 * IL1
47. MMP_activation: proMMP2 [cell] => MMP2 [cell]
   modifier: proMMP2 [cell]
   rate = kactMMP2 * proMMP2
48. MMP2_degradation: MMP2 [cell] => Sink [cell]
   modifier: MMP2 [cell]
   rate = kdegMMP2 * MMP2
49. ADAMTS5_production: IL1 [cell] => IL1 [cell] + ADAMTS5 [cell]
   modifier: IL1 [cell]
   rate = ksynADAMTS5 * IL1
50. ADAMTS5_removal: ADAMTS5 [cell] => Sink [cell]
   modifier: ADAMTS5 [cell]
   rate = kdegADAMTS5 * ADAMTS5
51. Aggrecan_degradation: Aggrecan_Collagen2 [ecm] + ADAMTS5 [cell] => Collagen2 [ecm] + ADAMTS5 [cell] + AggFrag [ecm]
   modifiers: Aggrecan_Collagen2 [ecm], ADAMTS5 [cell]
   rate = kdegAggrecan * Aggrecan_Collagen2 * ADAMTS5
52. Collagen_degradation: Collagen2 [ecm] + MMP13 [cell] => MMP13 [cell] + ColFrag [ecm]
   modifiers: Collagen2 [ecm], MMP13 [cell]
   rate = kdegCollagen * Collagen2 * MMP13
53. ROS_production_by_DamP: DamP [cell] => DamP [cell] + ROS [cell]
   modifier: DamP [cell]
   rate = kgenROSbyDamP * DamP
54. Protein_synthesis: Source [cell] => NatP [cell]
   modifier: Source [cell]
   rate = ksynNatP * Source
55. SOD_synthesis: NFkB_P [cell] => NFkB_P [cell] + SOD [cell]
   modifier: NFkB_P [cell]
   rate = ksynSOD * NFkB_P
56. SOD_degradation: SOD [cell] => Sink [cell]
   modifier: SOD [cell]
   rate = kdegSOD * SOD
57. ROS_removal_by_SOD: ROS [cell] + SOD [cell] => SOD [cell]
   modifiers: SOD [cell], ROS [cell]
   rate = kremROSbySOD * SOD * ROS
58. p38_phosphorylation: p38 [cell] + IL1 [cell] => p38_P [cell] + IL1 [cell]
   modifiers: p38 [cell], IL1 [cell]
   rate = kphosp38 * p38 * IL1
59. p38_phosphorylation_via_ROS: p38 [cell] + ROS [cell] => p38_P [cell] + ROS [cell]
   modifiers: p38 [cell], ROS [cell]
   rate = kphosp38ROS * p38 * ROS
60. p38_dephosphorylation: p38_P [cell] => p38 [cell]
   modifier: p38_P [cell]
   rate = kdephosp38 * p38_P
61. NFkB_activation: NFkB [cell] + p38_P [cell] => NFkB_P [cell] + p38_P [cell]
   modifiers: NFkB [cell], p38_P [cell]
   rate = kphosNFkB * NFkB * p38_P
62. NFkB_dephosphorylation: NFkB_P [cell] => NFkB [cell]
   modifier: NFkB_P [cell]
   rate = kdephosNFkB * NFkB_P
63. ROS_production_by_p38_P: p38_P [cell] => p38_P [cell] + ROS [cell]
   modifier: p38_P [cell]
   rate = kgenROSbyp38 * p38_P
64. Lysosome_damage_by_ROS: Lys_A [cell] + ROS [cell] => Lys_I [cell] + ROS [cell]
   modifiers: Lys_A [cell], ROS [cell]
   rate = kdamLys * Lys_A * ROS / (10 + ROS)
65. IntegrinActivationByMechanicalStress: Source [cell] => Integrin [ecm] + IntegrinCount [ecm]
   modifier: Source [cell]
   rate = kactIntegrin * Source
66. IntegrinInactivation: Integrin [ecm] => Sink [cell]
   modifier: Integrin [ecm]
   rate = kinactIntegrin * Integrin
67. Alk5Synthesis: Source [cell] => Alk5 [cell]
   modifier: Source [cell]
   rate = ksynAlk5 * Source
68. TgfbActivationByIntegrin: Tgfb_I [ecm] + Integrin [ecm] => Tgfb_A [cell] + Integrin [ecm]
   modifiers: Tgfb_I [ecm], Integrin [ecm]
   rate = kactTgfbIntegrin * Tgfb_I * Integrin
69. TgfbActivationByMMP2: Tgfb_I [ecm] + MMP2 [cell] => Tgfb_A [cell] + MMP2 [cell]
   modifiers: Tgfb_I [ecm], MMP2 [cell]
   rate = kactTgfbMMP2 * Tgfb_I * MMP2
70. TgfbInactivation: Tgfb_A [cell] => Tgfb_I [ecm]
   modifier: Tgfb_A [cell]
   rate = kinactTgfb * Tgfb_A
71. Alk5Dimerisation: 2 Alk5 [cell] => Alk5_dimer [cell]
   modifier: Alk5 [cell]
   rate = kdimerAlk5 * Alk5 * (Alk5 - 1) * 0.5
72. Alk5Dedimerisation: Alk5_dimer [cell] => 2 Alk5 [cell]
   modifier: Alk5_dimer [cell]
   rate = kdedimerAlk5 * Alk5_dimer
73. Alk1Alk5Binding: Alk1 [cell] + Alk5 [cell] => Alk1_Alk5 [cell]
   modifiers: Alk1 [cell], Alk5 [cell]
   rate = kbinAlk1Alk5 * Alk1 * Alk5
74. Alk1Alk5Release: Alk1_Alk5 [cell] => Alk1 [cell] + Alk5 [cell]
   modifier: Alk1_Alk5 [cell]
   rate = krelAlk1Alk5 * Alk1_Alk5
75. TgfbReceptorBindingAlk5: Tgfb_A [cell] + Alk5_dimer [cell] => Tgfb_Alk5_dimer [cell]
   modifiers: Tgfb_A [cell], Alk5_dimer [cell]
   rate = kbinTgfbAlk5 * Tgfb_A * Alk5_dimer
76. TgfbReceptorRelease: Tgfb_Alk5_dimer [cell] => Tgfb_A [cell] + Alk5_dimer [cell]
   modifier: Tgfb_Alk5_dimer [cell]
   rate = krelTgfbAlk5 * Tgfb_Alk5_dimer
77. Tgfb_Alk5_BindingSmad7: Tgfb_Alk5_dimer [cell] + Smad7 [cell] => Tgfb_Alk5_dimer_Smad7 [cell]
   modifiers: Tgfb_Alk5_dimer [cell], Smad7 [cell]
   rate = kbinSmad7Alk5 * Tgfb_Alk5_dimer * Smad7
78. Tgfb_Alk5_Smad7Release: Tgfb_Alk5_dimer_Smad7 [cell] => Tgfb_Alk5_dimer [cell] + Smad7 [cell]
   modifier: Tgfb_Alk5_dimer_Smad7 [cell]
   rate = krelSmad7Alk5 * Tgfb_Alk5_dimer_Smad7
79. Alk5_Smad7Degradation: Tgfb_Alk5_dimer_Smad7 [cell] => Tgfb_I [ecm]
   modifier: Tgfb_Alk5_dimer_Smad7 [cell]
   rate = kdegSmad7Alk5 * Tgfb_Alk5_dimer_Smad7
80. TgfbReceptorBindingAlk1: Tgfb_A [cell] + Alk1_Alk5 [cell] => Tgfb_Alk1_Alk5 [cell]
   modifiers: Tgfb_A [cell], Alk1_Alk5 [cell]
   rate = kbinTgfbAlk1 * Tgfb_A * Alk1_Alk5
81. TgfbAlk1Release: Tgfb_Alk1_Alk5 [cell] => Tgfb_A [cell] + Alk1_Alk5 [cell]
   modifier: Tgfb_Alk1_Alk5 [cell]
   rate = krelTgfbAlk1 * Tgfb_Alk1_Alk5
82. Smad2Phosphorylation: Tgfb_Alk5_dimer [cell] + Smad2 [cell] => Tgfb_Alk5_dimer [cell] + Smad2_P [cell]
   modifiers: Tgfb_Alk5_dimer [cell], Smad2 [cell]
   rate = kphosSmad2 * Tgfb_Alk5_dimer * Smad2
83. Smad2Smad4Binding: Smad2_P [cell] + Smad4 [cell] => Smad2_P_Smad4 [cell]
   modifiers: Smad2_P [cell], Smad4 [cell]
   rate = kbinSmad2Smad4 * Smad2_P * Smad4
84. Smad2PSmad4Release: Smad2_P_Smad4 [cell] => Smad2_P [cell] + Smad4 [cell]
   modifier: Smad2_P_Smad4 [cell]
   rate = krelSmad2Smad4 * Smad2_P_Smad4
85. Smad2DephosphorylationNuc: Smad2_P [cell] => Smad2 [cell]
   modifier: Smad2_P [cell]
   rate = kdephosSmad2 * Smad2_P
86. Smad7Synthesis: Smad2_P_Smad4 [cell] => Smad2_P_Smad4 [cell] + Smad7 [cell]
   modifier: Smad2_P_Smad4 [cell]
   rate = ksynSmad7 * Smad2_P_Smad4
87. Sox9Activation: Smad2_P_Smad4 [cell] + Sox9 [cell] => Smad2_P_Smad4 [cell] + Sox9_A [cell]
   modifiers: Smad2_P_Smad4 [cell], Sox9 [cell]
   rate = kactSox9 * Smad2_P_Smad4 * Sox9
88. Sox9Inactivation: Sox9_A [cell] => Sox9 [cell]
   modifier: Sox9_A [cell]
   rate = kinactSox9 * Sox9_A
89. Sox9BasalTranscription: Source [cell] => Sox9mRNA [cell]
   modifier: Source [cell]
   rate = ksynSox9mRNA * Source
90. Sox9EnhancedTranscription: Sox9_A [cell] => Sox9_A [cell] + Sox9mRNA [cell]
   modifier: Sox9_A [cell]
   rate = ksynSox9mRNASox9A * Sox9_A
91. Sox9mRNA_Degradation: Sox9mRNA [cell] => Sink [cell]
   modifier: Sox9mRNA [cell]
   rate = kdegSox9mRNA * Sox9mRNA
92. Sox9Translation: Sox9mRNA [cell] => Sox9mRNA [cell] + Sox9 [cell]
   modifier: Sox9mRNA [cell]
   rate = ksynSox9 * Sox9mRNA
93. Sox9Degradation: Sox9 [cell] => Sink [cell]
   modifier: Sox9 [cell]
   rate = kdegSox9 * Sox9
94. Collagen2EnhancedTranscriptionBySox9: Sox9_A [cell] => Sox9_A [cell] + Col2mRNA [cell]
   modifier: Sox9_A [cell]
   rate = ksynCol2mRNASox9A * Sox9_A
95. Collagen2TranscriptionBySmad2Smad4: Smad2_P_Smad4 [cell] => Smad2_P_Smad4 [cell] + Col2mRNA [cell]
   modifier: Smad2_P_Smad4 [cell]
   rate = ksynCol2mRNASmad * Smad2_P_Smad4
96. Col2mRNA_Degradation: Col2mRNA [cell] => Sink [cell]
   modifier: Col2mRNA [cell]
   rate = kdegCol2mRNA * Col2mRNA
97. Collagen2Translation: Col2mRNA [cell] => Col2mRNA [cell] + Collagen2 [ecm]
   modifier: Col2mRNA [cell]
   rate = ksynCol2 * Col2mRNA
98. AggrecanEnhancedTranscription: Sox9_A [cell] => Sox9_A [cell] + AcanmRNA [cell]
   modifier: Sox9_A [cell]
   rate = ksynAcanmRNASox9A * Sox9_A
99. AcanmRNA_Degradation: AcanmRNA [cell] => Sink [cell]
   modifier: AcanmRNA [cell]
   rate = kdegAcanmRNA * AcanmRNA
100. AggrecanTranslation: AcanmRNA [cell] => AcanmRNA [cell] + Aggrecan [ecm]
   modifier: AcanmRNA [cell]
   rate = ksynAggrecan * AcanmRNA
101. AggrecanCollagen2Binding: Aggrecan [ecm] + Collagen2 [ecm] => Aggrecan_Collagen2 [ecm]
   modifiers: Aggrecan [ecm], Collagen2 [ecm]
   rate = kbinAggrecanCollagen2 * Aggrecan * Collagen2
102. Runx2_InhibitionBySmad2: Runx2_A [cell] + Smad2_P_Smad4 [cell] => Runx2_I [cell] + Smad2_P_Smad4 [cell]
   modifiers: Runx2_A [cell], Smad2_P_Smad4 [cell]
   rate = kinactRunx2 * Runx2_A * Smad2_P_Smad4
103. Alk5Degradation: Alk5 [cell] => Sink [cell]
   modifier: Alk5 [cell]
   rate = kdegAlk5 * Alk5
104. Smad1Activation: Tgfb_Alk1_Alk5 [cell] + Smad1 [cell] => Tgfb_Alk1_Alk5 [cell] + Smad1_P [cell]
   modifiers: Tgfb_Alk1_Alk5 [cell], Smad1 [cell]
   rate = kphosSmad1 * Tgfb_Alk1_Alk5 * Smad1
105. Smad1Dephosphorylation: Smad1_P [cell] => Smad1 [cell]
   modifier: Smad1_P [cell]
   rate = kdephosSmad1 * Smad1_P
106. Smad1DephosphorylationViaSmad7: Smad1_P [cell] + Smad7 [cell] => Smad1 [cell] + Smad7 [cell]
   modifiers: Smad1_P [cell], Smad7 [cell]
   rate = kdephosSmad1Smad7 * Smad1_P * Smad7
107. Smad1Smad4Binding: Smad1_P [cell] + Smad4 [cell] => Smad1_P_Smad4 [cell]
   modifiers: Smad1_P [cell], Smad4 [cell]
   rate = kbinSmad1Smad4 * Smad1_P * Smad4
108. Smad1Smad4Release: Smad1_P_Smad4 [cell] => Smad1_P [cell] + Smad4 [cell]
   modifier: Smad1_P_Smad4 [cell]
   rate = krelSmad1Smad4 * Smad1_P_Smad4
109. Runx2ActivationBySmad1: Runx2_I [cell] + Smad1_P_Smad4 [cell] => Runx2_A [cell] + Smad1_P_Smad4 [cell]
   modifiers: Runx2_I [cell], Smad1_P_Smad4 [cell]
   rate = kactRunx2 * Runx2_I * Smad1_P_Smad4
110. MMP13InductionByRunx2: Runx2_A [cell] => proMMP13 [cell] + Runx2_A [cell]
   modifier: Runx2_A [cell]
   rate = ksynMMP13Runx2 * Runx2_A
111. Alk1Synthesis: Source [cell] => Alk1 [cell]
   modifier: Source [cell]
   rate = ksynAlk1 * Source
112. Alk1Degradation: Alk1 [cell] => Sink [cell]
   modifier: Alk1 [cell]
   rate = kdegAlk1 * Alk1
113. MMP13Activation: proMMP13 [cell] => MMP13 [cell]
   modifier: proMMP13 [cell]
   rate = kactMMP13 * proMMP13
114. Tgfb_Alk1_Alk5_BindingSmad7: Tgfb_Alk1_Alk5 [cell] + Smad7 [cell] => Tgfb_Alk1_Alk5_Smad7 [cell]
   modifiers: Tgfb_Alk1_Alk5 [cell], Smad7 [cell]
   rate = kbinSmad7Alk1 * Tgfb_Alk1_Alk5 * Smad7
115. Tgfb_Alk1_Alk5_Smad7Release: Tgfb_Alk1_Alk5_Smad7 [cell] => Tgfb_Alk1_Alk5 [cell] + Smad7 [cell]
   modifier: Tgfb_Alk1_Alk5_Smad7 [cell]
   rate = krelSmad7Alk1 * Tgfb_Alk1_Alk5_Smad7
116. Alk1_Smad7Degradation: Tgfb_Alk1_Alk5_Smad7 [cell] => Tgfb_I [ecm]
   modifier: Tgfb_Alk1_Alk5_Smad7 [cell]
   rate = kdegSmad7Alk1 * Tgfb_Alk1_Alk5_Smad7
117. Smad7Degradation: Smad7 [cell] => Sink [cell]
   modifier: Smad7 [cell]
   rate = kdegSmad7 * Smad7

Parameters
kactCasp = 1e-07; kactCaspBecI = 8.3e-07; kactCaspp38 = 8e-07; kactIntegrin = 4e-07; kactLys = 1e-08; kactMMP13 = 0.0001; kactMMP2 = 1e-07; kactNFkB = 0.0001; kactRAGE = 0.001; kactRunx2 = 0.001; kactSox9 = 5e-06; kactTgfbIntegrin = 0.001
kactTgfbMMP2 = 1e-07; kbinAggrecanCollagen2 = 0.0001; kbinAlk1Alk5 = 5e-05; kbinBaxBcl2 = 1.67; kbinBaxToBcl2Bec = 0.000167; kbinBcl2Beclin = 7.5e-05; kbinBecToBaxBcl2 = 1.67e-05; kbinSmad1Smad4 = 5e-05; kbinSmad2Smad4 = 0.0001; kbinSmad7Alk1 = 0.5; kbinSmad7Alk5 = 2e-05; kbinTgfbAlk1 = 2e-05
kbinTgfbAlk5 = 3e-05; kdamLys = 5e-06; kdamNatP = 8e-06; kdedimerAlk5 = 0.001; kdegAcanmRNA = 9e-06; kdegADAMTS5 = 5e-05; kdegAggrecan = 1e-09; kdegAlk1 = 1.2e-08; kdegAlk5 = 4e-07; kdegBcl2 = 0.000167; kdegBcl2Casp = 0.00167; kdegBcl2ROS = 0.00167
kdegCol2mRNA = 1.07e-05; kdegCollagen = 1e-08; kdegDamP = 4e-05; kdegIkB = 1e-06; kdegIL1 = 0.005; kdegMMP13 = 6.4e-06; kdegMMP2 = 6.4e-06; kdegSmad7 = 0.005; kdegSmad7Alk1 = 5e-06; kdegSmad7Alk5 = 1e-05; kdegSOD = 0.001; kdegSox9 = 4.8e-05
kdegSox9mRNA = 0.0001; kdegTgfb = 0.00578; kdephosNFkB = 0.01; kdephosp38 = 0.01; kdephosSmad1 = 0.0005; kdephosSmad1Smad7 = 0.0006; kdephosSmad2 = 0.006; kdimerAlk5 = 0.0002; kgenROS = 0.0005; kgenROSbyDamP = 0.0001; kgenROSbyp38 = 0.0001; kgenROSbyRAGE = 0.0004
kinactBec = 5e-10; kinactBecCasp = 1e-08; kinactCasp = 0.0003; kinactCaspBcl2 = 0.0003; kinactIntegrin = 0.0005; kinactNFkB = 0.1; kinactRAGE = 0.001; kinactRunx2 = 0.0005; kinactSox9 = 0.0015; kinactTgfb = 0.05; kinhibLys = 7e-06; kphosNFkB = 0.001
kphosp38 = 1e-07; kphosp38ROS = 0.0001; kphosSmad1 = 2e-05; kphosSmad2 = 4e-05; kprodAGE = 1e-06; krelAlk1Alk5 = 0.01; krelBaxBcl2 = 0.00167; krelBaxBcl2Bec = 0.00167; krelBcl2Beclin = 0.0005; krelBecBaxBcl2 = 0.0167; krelSmad1Smad4 = 0.0167; krelSmad2Smad4 = 0.0167
krelSmad7Alk1 = 0.001; krelSmad7Alk5 = 1e-06; krelTgfbAlk1 = 1e-06; krelTgfbAlk5 = 1e-06; kremROS = 0.000383; kremROSbySOD = 0.0001; ksynAcanmRNA = 0; ksynAcanmRNASox9A = 4.6e-06; ksynADAMTS5 = 0.0005; ksynAggrecan = 1e-06; ksynAlk1 = 5e-06; ksynAlk5 = 5e-06
ksynBcl2 = 0.002; ksynCol2 = 1e-07; ksynCol2mRNA = 0; ksynCol2mRNASmad = 1e-06; ksynCol2mRNASox9A = 1e-06; ksynIkB = 0.001; ksynIL1 = 0.005; ksynMMP13 = 3.2e-05; ksynMMP13Runx2 = 1.5e-06; ksynMMP2 = 5e-06; ksynNatP = 0; ksynRAGE = 0.0001
ksynSmad7 = 1e-05; ksynSOD = 0.002; ksynSox9 = 0.00048; ksynSox9mRNA = 1e-05; ksynSox9mRNASox9A = 5e-06

This is Hui2014 - Age-related changes in articular cartilage (BioModels BIOMD0000000560).

Organism: Mus musculus
Publication: PMID 25475114
Annotated as: DOID:8398, GO:0001322, GO:0051216

Hui2014 - Age-related changes in articular cartilage
This model is described in the article:
Oxidative changes and signalling pathways are pivotal in initiating age-related changes in articular cartilage
Wang Hui1, David A Young1, Andrew D Rowan1, Xin Xu2, Tim E Cawston1, Carole J Proctor1,3
Annals of the Rheumatic Diseases
Abstract:
Objective: To use a computational approach to investigate the cellular and extracellular matrix changes that occur with age in the knee joints of mice. Methods: Knee joints from an inbred C57/BL1/6 (ICRFa) mouse colony were harvested at 3–30?months of age. Sections were stained with H&E, Safranin-O, Picro-sirius red and antibodies to matrix metalloproteinase-13 (MMP-13), nitrotyrosine, LC-3B, Bcl-2, and cleaved type II collagen used for immunohistochemistry. Based on this and other data from the literature, a computer simulation model was built using the Systems Biology Markup Language using an iterative approach of data analysis and modelling. Individual parameters were subsequently altered to assess their effect on the model. Results: A progressive loss of cartilage matrix occurred with age. Nitrotyrosine, MMP-13 and anaplastic lymphoma kinase (ALK1) staining in cartilage increased with age with a concomitant decrease in LC-3B and Bcl-2. Stochastic simulations from the computational model showed a good agreement with these data, once transforming growth factor-? signalling via ALK1/ALK5 receptors was included. Oxidative stress and the interleukin 1 pathway were identified as key factors in driving the cartilage breakdown associated with ageing. Conclusions: A progressive loss of cartilage matrix and cellularity occurs with age. This is accompanied with increased levels of oxidative stress, apoptosis and MMP-13 and a decrease in chondrocyte autophagy. These changes explain the marked predisposition of joints to develop osteoarthritis with age. Computational modelling provides useful insights into the underlying mechanisms involved in age-related changes in musculoskeletal tissues.